MNXR183562: reaction in the MetaNetX namespace

Reaction: 2 DIPEPTIDES = a small peptide + H2O
Not balanced or not checked.
Compounds:
- DIPEPTIDES (MNXM511494; seedM:cpd26871), C4H6N2O3*2, charge 0, SMILES [*]C([NH3+])C(=O)NC([*])C(=O)[O-]
- a small peptide (MNXM7772; metacycM:Small-peptides)
- H2O (WATER; mnx:WATER), H2O, charge 0, SMILES [H]O[H]
EC numbers: 3.4.11.-

The same reaction in each source database:
- ModelSEED rxn40599: H2O + Small-peptides = 2 DIPEPTIDES
